Curated chemical-gene interactions, Comparative Toxicogenomics Database
Organism: Mus musculus

The compound results in decreased expression of protein:
- Fcer2a (PMID 1328389)

The compound results in decreased expression of mRNA:
- Il12rb1 (PMID 16115702)

The compound results in decreased activity of protein:
- Odc1 (PMID 6284819)

Interactions in context:
- the compound inhibits the reaction [Lipopolysaccharides results in increased expression of IFNG protein] (PMID 9927516)
- the compound inhibits the reaction [Lipopolysaccharides results in increased expression of IL12B protein] (PMID 9927516)
- MT1 results in increased susceptibility to the compound (PMID 9506445)
- MT2 results in increased susceptibility to the compound (PMID 9506445)
- 4-(3-Butoxy-4-methoxybenzyl)-2-imidazolidinone promotes the reaction [the compound results in decreased activity of ODC1 protein] (PMID 6284819)

Effects on cell and tissue processes:
- the compound results in increased cAMP biosynthetic process, in Testis, Leydig Cells, Cell Line, Tumor (PMID 31132478)
- the compound results in decreased lymphocyte activation, in B-Lymphocytes (PMID 1328389)
- the compound inhibits the reaction [IL4 results in increased positive regulation of cell size], in B-Lymphocytes (PMID 1328389)
- the compound inhibits the reaction [[Lipopolysaccharides co-treated with IL4] results in increased positive regulation of cell size], in B-Lymphocytes (PMID 1328389)
- the compound inhibits the reaction [Lipopolysaccharides results in increased positive regulation of cell size], in B-Lymphocytes (PMID 1328389)
- the compound results in increased progesterone secretion, in Testis, Leydig Cells, Cell Line, Tumor (PMID 31132478)
- the compound results in decreased regulation of cell size, in Macrophages, Cell Line (PMID 6270161)

Compound: Cholera Toxin (MeSH D002772)
